# [3H]dizocilpine
Type: synthetic organic

Targets:
- GluN1 [GRIN1] (antagonist, non-selective; human)
- GluN2A [GRIN2A] (channel blocker, non-selective; human)
- GluN2B [GRIN2B] (channel blocker, non-selective; human)
- GluN2C [GRIN2C] (channel blocker, non-selective; human)
- GluN2D [GRIN2D] (channel blocker, non-selective; human)